Gnaz (MGI:MGI:95780)
Organism: Mus musculus
Type: Gene Ontology causal activity model

Annotated activities:
- Gnaz has GTPase activity [PMID 2508088]
- Gnaz acts causally upstream of or within G protein-coupled receptor signaling pathway [PMID 2508088]
- Gnaz acts causally upstream of or within G protein-coupled serotonin receptor signaling pathway [PMID 15931062]
Other statements:
- Gnaz (located in cell body) [PMID 11685543]
- Gnaz (located in dendrite) [PMID 11685543]
- Gnaz (located in membrane) [PMID 3923359]
- Gnaz (part of heterotrimeric G-protein complex) [PMID 2508088]